Pathway: coenzyme A biosynthesis
Organism: Treponema pallidum (strain DSM 117211 / Nichols)

Class: Cofactor biosynthesis

Sub-pathway: CoA from (R)-pantothenate
Step 1 of 5: Type III pantothenate kinase, gene coaX (TP_0431), UniProt O83446, EC 2.7.1.33
  (R)-pantothenate + ATP = (R)-4'-phosphopantothenate + ADP + H(+) [RHEA:16373]
  Cofactors: NH4(+), K(+)
  Location: Cytoplasm
  Function: Catalyzes the phosphorylation of pantothenate (Pan), the first step in CoA biosynthesis.
  Evidence for the pathway: by sequence model
Step 4 of 5: Phosphopantetheine adenylyltransferase, gene coaD (TP_0283), UniProt O83307, EC 2.7.7.3
  (R)-4'-phosphopantetheine + ATP + H(+) = 3'-dephospho-CoA + diphosphate [RHEA:19801]
  Cofactors: Mg(2+)
  Location: Cytoplasm
  Evidence for the pathway: by sequence model
Step 5 of 5: Dephospho-CoA kinase, gene coaE (TP_0296), UniProt O83319, EC 2.7.1.24
  3'-dephospho-CoA + ATP = ADP + CoA + H(+) [RHEA:18245]
  Location: Cytoplasm
  Function: Catalyzes the phosphorylation of the 3'-hydroxyl group of dephosphocoenzyme A to form coenzyme A.
  Evidence for the pathway: by sequence model
